3-(3-chloro-4-methoxyphenyl)-1,1-dimethylurea
Homo sapiens, Comparative Toxicogenomics Database, MeSH C454323

3-(3-chloro-4-methoxyphenyl)-1,1-dimethylurea results in decreased expression of protein:
- IFNG, TNF (PMID 10883730)
